MRPS35 (SGD:S000003397)
Organism: Saccharomyces cerevisiae S288C
Type: Gene Ontology causal activity model

Annotated activities:
- MRPS35 acts in mitochondrial translation [PMID 12392552]
- MRPS35 has structural constituent of ribosome [PMID 12392552]
Other statements:
- MRPS35 (located in mitochondrion) [PMID 24769239]
- MRPS35 (part of mitochondrial small ribosomal subunit) [PMID 12392552]